Caption: a, Native catalytic cycle. The SAT domain in PksA selects a hexanoyl starter unit. The MAT domain loads the free ACP with malonyl units. After seven successive condensation events with malonyl-ACP catalysed in KS, the linear ACP-bound polyketide 6 is cyclized (C4–C9 and C2–C11 cyclization events) and aromatized in the product template (PT) domain to give the bicyclic intermediate 7. The TE catalyses C-C cyclization to release anthrone (1), which undergoes oxidation to the anthraquinone norsolorinic acid (2), to initiate the complex biosynthetic pathway to aflatoxin B1 (3). Asterisks denote the C and O nucleophiles involved in on-path and off-path cyclizations, respectively. b, In the absence of TE, the PT product 7 undergoes spontaneous O-C cyclization to norpyrone (4). The PT monodomain structure was solved with intermediate/product mimic 5 (HC8). c, Conversions from 6 to 7 via intermediates 8, 9 and 10.
Paper: Structural basis for biosynthetic programming of fungal aromatic polyketide cyclization. Jason M. Crawford, et al. Nature. 2009 Oct 22;461(7267):1139-1143. PMC2872118, F1
Pathway figure: Structural basis for biosynthetic programming of fungal aromatic polyketide cyclization
